Pathway figure: Galectin-3: a key player in microglia-mediated neuroinflammation and Alzheimer's disease
Paper: Galectin-3: a key player in microglia-mediated neuroinflammation and Alzheimer's disease. Yinyin Tan, et al. Cell Biosci. 2021;11:78. PMC8077955, F2
Possible Homo sapiens genes, matched automatically to the figure's text: TLR4, IL6, TNF, IL16, IGF1, MERTK

Caption: The molecular mechanism of microglial activation by galectin-3 (Gal-3). a Gal-3 activates microglia via IFN-γ and further induces the production of proinflammatory cytokines via the Janus kinase (JAK)/signal transducer and activator of transcription (STAT) pathway. b Gal-3 binds to microglial Toll-like receptor 4 (TLR4), triggering a proinflammatory response under acute neuroinflammatory conditions. c Gal-3 prevents lipopolysaccharide (LPS) from interacting with TLR4 by preferentially binding to LPS, which inhibits downstream proinflammatory cytokine production. d Gal-3/insulin-like growth factor 1 receptor (IGFR-1) interaction activates the IGF-mediated JAK/STAT pathway and microglial proliferation. e After secretion of sialidase to eliminate sialic acid from cell surface glycoproteins, Gal-3 binds the phagocytic receptor Mer tyrosine kinase (MerTK) and then contributes to phagocytosis by microglia. f Gal-3 interacts with advanced glycosylation end products (AGEs) to degrade its toxicity by fusing lysosomes
